Ubiquinone metabolism

Organism: Cryptosporidium parvum Iowa II
Source: Library of Apicomplexan Metabolic Pathways (LAMP)

Ubiquinone, also known as coenzyme Q is an integral component of electron transport chain. In electron transport chain of inner mitochondrial membrane, ubiquinone acts as an electron carrier transferring electrons from NADH dehydrogenase (complex I), malate:quinone oxidoreductase and succinate dehydrogenase (complex II) to cytochrome bc1 complex (complex III). In the case of Cryptosporidia, the electrons are transferred to the alternative oxidase (electron transport chain). Ubiquinone is synthesised from chorimsate, which is salvaged from host as shikimate pathway is absent. The other important co-substrates involved in this pathway are glutamine, isoprenoids (terpenoid metabolism) and S-adenosyl methionine (methionine metabolism). This pathway is identical in Toxoplasma, Plasmodia, Cryptosporidia and Piroplasma species and two enzymes, oxo-acid lyase and 3-octaprenyl-4-hydroxybenzoate carboxy-lyase are missing in the genomes of all apicomplexan species.

Sources and fates of metabolites:
- substrate Chorismate, from Host
- product Pyruvate, used in Pyruvate metabolism
- substrate Glutamine, from Glutamate metabolism
- product Glutamate, used in Glutamate metabolism
- substrate All-trans-Geranyl-Geranyl-PP, from Terpenoid metabolism
- substrate S-adenosylmethionine, from Methionine metabolism
- product S-adenosylhomocysteine, used in Methionine metabolism

Enzymes:
- UbiB Hydroxylase; EC Number: 1.14.1.3.-; Gene id: cgd5_2400
- FAD-dependent monooxygenase; EC Number: 1.14.13.-; Gene id: cgd8_2700
- Ubiquinone/menaquinone biosynthesis methyltransferase; EC Number: 2.1.1.-; Gene id: cgd1_2860
- 3-demethylubiquinone-9 3-O-methyltransferase; EC Number: 2.1.1.64; Gene id: cgd2_2830
- 3-demethylubiquinone-9 3-O-methyltransferase; EC Number: 2.1.1.64; Gene id: cgd5_4330
- p-hydroxybenzoate-polyprenyltransferase; EC Number: 2.5.1.-; Gene id: cgd3_2460
- 3-octaprenyl-4-hydroxybenzoate carboxy-lyase; EC Number: 4.1.1.-; Gene id: Missing in annotation
- Oxo-acid lyase; EC Number: 4.3.1.-; Gene id: Missing in annotation
- Coq4; EC Number: none; Gene id: cgd1_380
- ABC1 protein required for ubiquinone biosynthesis; EC Number: none; Gene id: cgd8_3250
